Measured equilibrium constants and enthalpies of enzyme-catalysed reactions
acetyl-CoA(aq) + corrinoid protein(aq) = carbon monoxide(aq) + methylcorrinoid protein(aq) + CoA(aq)
  06TAN/SUR Method: chromatography.
  - K' 5E-05, T 298.15 K, pH 8, rating C

Thermodynamics of the reactions of CO-methylating acetyl-CoA synthase (EC 2.3.1.169), NIST TECRDB.